MNXR204363: reaction in the MetaNetX namespace

Reaction: (3S)-hydroxyoctadecanoyl-CoA + (S)-carnitine = 3-hydroxyoctadecanoylcarnitine + CoA
Mass and charge balanced.
Compounds:
- (3S)-hydroxyoctadecanoyl-CoA (MNXM1103315; chebi:87561), C39H66N7O18P3S, charge -4, SMILES CCCCCCCCCCCCCCC[C@H](O)CC(=O)SCCNC(=O)CCNC(=O)[C@H](O)C(C)(C)COP(=O)([O-])OP(=O)([O-])OC[C@H]1O[C@@H](N2C=NC3=C2N=CN=C3N)[C@H](O)[C@@H]1OP(=O)([O-])[O-]
- (S)-carnitine (MNXM1105736; chebi:11060), C7H15NO3, charge 0, SMILES C[N+](C)(C)C[C@@H](O)CC(=O)[O-]
- 3-hydroxyoctadecanoylcarnitine (MNXM150922; chebi:73077), C25H49NO5, charge 0, SMILES CCCCCCCCCCCCCCCC(O)CC(=O)OC(CC(=O)[O-])C[N+](C)(C)C
- CoA (MNXM727276; chebi:57287), C21H32N7O16P3S, charge -4, SMILES CC(C)(COP(=O)([O-])OP(=O)([O-])OC[C@H]1O[C@@H](N2C=NC3=C2N=CN=C3N)[C@H](O)[C@@H]1OP(=O)([O-])[O-])[C@@H](O)C(=O)NCCC(=O)NCCS

The same reaction in each source database:
- VMH C18OHc: L-Carnitine + (S)-3-Hydroxyoctadecanoyl-CoA => Coenzyme A + 3-hydroxyoctadecanoyl carnitine
